2-deoxy-D-ribose 1-phosphate degradation in Herpetosiphon aurantiacus (strain ATCC 23779 / DSM 785 / 114-95)

Class: Carbohydrate degradation

Sub-pathway: D-glyceraldehyde 3-phosphate and acetaldehyde from 2-deoxy-alpha-D-ribose 1-phosphate
Step 1 of 2: Phosphopentomutase, gene deoB (Haur_2847), UniProt A9B2N4, EC 5.4.2.7
  2-deoxy-alpha-D-ribose 1-phosphate = 2-deoxy-D-ribose 5-phosphate [RHEA:27658]
  alpha-D-ribose 1-phosphate = D-ribose 5-phosphate [RHEA:18793]
  Cofactors: Mn(2+)
  Location: Cytoplasm
  Function: Isomerase that catalyzes the conversion of deoxy-ribose 1-phosphate (dRib-1-P) and ribose 1-phosphate (Rib-1-P) to deoxy-ribose 5-phosphate (dRib-5-P) and ribose 5-phosphate (Rib-5-P), respectively.
  Evidence for the pathway: by sequence model
